Reaction: Cis-tetradec-7-enoyl-[acyl-carrier protein] (n-C14:1) + NADP(+) = Trans-3-cis-7-myristoleoyl-[acyl-carrier protein] + NADPH
Not balanced or not checked.
Compounds:
- Cis-tetradec-7-enoyl-[acyl-carrier protein] (n-C14:1) (MNXM162426; biggM:tdeACP), C14H25OS*, charge 0, SMILES [*]SC(=O)CCCCCCC/C=C/CCCC
- NADP(+) (MNXM5; chebi:58349), C21H25N7O17P3, charge -3, SMILES NC(=O)C1=CC=C[N+]([C@@H]2O[C@H](COP(=O)([O-])OP(=O)([O-])OC[C@H]3O[C@@H](N4C=NC5=C4N=CN=C5N)[C@H](OP(=O)([O-])[O-])[C@@H]3O)[C@@H](O)[C@H]2O)=C1
- Trans-3-cis-7-myristoleoyl-[acyl-carrier protein] (MNXM5960; biggM:t3c7mrseACP), C25H43N2O8PS*, charge -1, SMILES [*]OP(=O)([O-])OCC(C)(C)C(O)C(=O)NCCC(=O)NCCSC(=O)CC=CCCC=CCCCCCC
- NADPH (MNXM738702; chebi:57783), C21H26N7O17P3, charge -4, SMILES NC(=O)C1=CN([C@@H]2O[C@H](COP(=O)([O-])OP(=O)([O-])OC[C@H]3O[C@@H](N4C=NC5=C4N=CN=C5N)[C@H](OP(=O)([O-])[O-])[C@@H]3O)[C@@H](O)[C@H]2O)C=CC1

The same reaction in each source database:
- BiGG: Nicotinamide adenine dinucleotide phosphate + Cis-tetradec-7-enoyl-[acyl-carrier protein] (n-C14:1) = H+ + Nicotinamide adenine dinucleotide phosphate - reduced + Trans-3-cis-7-myristoleoyl-[acyl-carrier protein]

Names: Enoyl-[acyl-carrier-protein] reductase (NADPH) (n-C14:1); enoyl-[acyl-carrier-protein] reductase (NADPH, Si-specific)
EC numbers: 1.3.1.10 (enoyl-[acyl-carrier-protein] reductase (NADPH, Si-specific))
Source identifiers: BiGG EAR141y
MetaNetX MNXR97854
